SynGO synapse annotation of Grin2b
Organism: Rattus norvegicus
Type: Gene Ontology causal activity model
Rationale: Localisation of NMDR subunits with immunogold EM. 8/9/2017 Pim - Fig.4 show pre and postsynaptic localization in mossy fiber synapses. - Based on the known transmembrane topology of the protein, the "integral component of ... membrane" term was chosen.. Experimental description: For postembedding immunogold cytochemistry, three adult male Wistar rats (150-250g, Scanbur, Sollentuna, Sweden) were deeply anesthetized with pentobarbital and fixed by transcardiac perfusion, with a mixture of 0.1% glutaraldehyde and 4% paraformaldehyde in phosphate buffer (pH 7.4; 50 mL/ min for 20 min), after a brief flush of 5% dextran (MW 70,000) in the same buffer.
Gene products: Grin2b

Annotated activities:
1. activity of Grin2b [PMID 23159309]
   occurs in: presynaptic active zone membrane (part of hippocampal mossy fiber to CA3 synapse) [PMID 23159309]